Causal activity model. Organism: Homo sapiens.

1. protein-cysteine S-palmitoyltransferase activity, enabled by ZDHHC17 [direct assay: PMID 27911442]
   input: CASP6 [PMID 27911442]
   part of: regulation of programmed cell death [PMID 27911442]
   directly negatively regulates (-) step 2 (CASP6 cysteine-type endopeptidase activity) [direct assay: PMID 27911442]

2. cysteine-type endopeptidase activity, enabled by CASP6 [direct assay: PMID 27911442]
   part of: regulation of programmed cell death [PMID 27911442]

Gene products: CASP6, ZDHHC17

Model: CASP6 palmitoylation (Human)